MNXR150064: R07765

Reaction: NADH (MNXM10) + (2E)-Octadecenoyl-[acp] (MNXM728719) = a stearoyl-[acp] (MNXM6439) + NAD(+) (MNXM8)
Not balanced or not checked.
EC numbers: 1.3.1.-; 1.3.1.9 (enoyl-[acyl-carrier-protein] reductase (NADH))

The same reaction in each source database:
- ModelSEED rxn07579 (R07765; octadecanoyl-[acp]:NAD+ trans-2-oxidoreductase; trans-octadec-2-enoyl-[acyl-carrier-protein] reductase): NADH + H+ + (2E)-Octadecenoyl-[acp] = NAD + Stearoyl-[acyl-carrier protein]
- ModelSEED rxn25720 (trans-octadec-2-enoyl-[acyl-carrier-protein] reductase; RXN-9635.d; octadecanoyl-[acp]:NAD+ trans-2-oxidoreductase): NAD + Stearoyl-[acyl-carrier protein] = NADH + H+ + (2E)-Octadecenoyl-[acp]
